NINJ1 (Homo sapiens): relations recorded in Comparative Toxicogenomics Database
Pathway Commons computed the links between genes from records about chemicals. Many just mean that two genes share a chemical or a treatment in the cited papers.

NINJ1 has its expression controlled by ESR2 [PMID 19059307]; TGFB1 [PMID 30165855]; TP53 [PMID 15016801].
NINJ1 is affected by (-)-demecolcine [PMID 23649840]; 1,4-phenylenediamine [PMID 16314067]; 1-chloro-2,4-dinitrobenzene [PMID 16314067, 17374397]; 17beta-estradiol [PMID 30165855]; 4-(ethoxymethylene)-2-phenyloxazol-5-one [PMID 17374397]; 5-fluorouracil; Arsenic [PMID 27838757]; L-ascorbic acid [PMID 16443354]; Lactic Acid [PMID 30851411]; N(alpha)-methyl-L-tryptophan [PMID 31054353]; N-methyl-4-phenylpyridinium [PMID 22776087, 24810058]; S-(1,2-dichlorovinyl)-L-cysteine [PMID 35811015]; Selenium [PMID 19244175]; Vincristine [PMID 23649840]; acetylsalicylic acid [PMID 15928584]; adefovir pivoxil [PMID 25596134]; all-trans-retinoic acid [PMID 12875902, 16443354, 33167477]; benzo[a]pyrene [PMID 27901495]; benzo[e]pyrene [PMID 30157460]; bisphenol A [PMID 30903817]; cadmium dichloride [PMID 22110744, 25596134]; calcitriol [PMID 12875902]; chloroacetaldehyde [PMID 25596134]; cidofovir anhydrous [PMID 25596134]; cisplatin [PMID 21532991, 25596134, 27392435, 27594783].
NINJ1 is affected by copper(II) sulfate [PMID 19549813]; cyclosporin A [PMID 25596134]; diazinon [PMID 22964155]; diethylstilbestrol [PMID 17005392, 36621641]; dioxygen [PMID 25596134]; disodium selenite [PMID 24383545]; doxorubicin [PMID 29803840]; ethyl methanesulfonate [PMID 23649840]; formaldehyde [PMID 23649840]; genistein [PMID 18847459]; ketoconazole [PMID 36621641]; lead(0) [PMID 28903495]; lipopolysaccharide [PMID 35811015]; malathion [PMID 32069766]; methapyrilene [PMID 30157460]; methyl methanesulfonate [PMID 23649840]; morphine [PMID 19397953]; nickel atom [PMID 23195993]; nickel sulfate [PMID 16314067, 16780908, 17374397, 22714537]; paracetamol [PMID 25064622, 25458485]; pinostrobin [PMID 37777166]; raloxifene hydrochloride [PMID 19059307]; rotenone [PMID 29955902]; sunitinib [PMID 31533062]; tamoxifen [PMID 19059307].
NINJ1 is affected by temozolomide [PMID 31758290]; testosterone [PMID 33359661]; tunicamycin [PMID 22378314]; valproic acid [PMID 25064622, 25979313, 29154799]; zoledronic acid [PMID 25596134].